CTP biosynthesis via salvage pathway in Pectobacterium atrosepticum (strain SCRI 1043 / ATCC BAA-672) (Erwinia carotovora subsp. atroseptica)

Class: Pyrimidine metabolism

Sub-pathway: CTP from cytidine
Step 1 of 3: Uridine kinase, gene udk (ECA1411), UniProt Q6D7B4, EC 2.7.1.48
  uridine + ATP = UMP + ADP + H(+) [RHEA:16825]
  cytidine + ATP = CMP + ADP + H(+) [RHEA:24674]
  Location: Cytoplasm
  Evidence for the pathway: by sequence model
